L-arginine:L-lysine amidinotransferase
EC 2.1.4.3
Class: Transferases > Transferring one-carbon groups > Amidinotransferases
Systematic name: L-arginine:L-lysine amidinotransferase
Also called: amtA (gene name)

Reaction:
  L-arginine + L-lysine = L-ornithine + L-homoarginine

Reactions in KEGG:
  L-Arginine + L-Lysine <=> L-Ornithine + Homoarginine (R12506)

Substrates:
  L-arginine; L-lysine

Products:
  L-ornithine; L-homoarginine

Comment:
  The enzyme, characterized from the bacterium Pseudomonas savastanoi pv. phaseolicola, is involved in the biosynthesis of the toxin phaseolotoxin, a modified tripeptide that causes the 'halo blight' disease of beans.

Orthologs:
  L-arginine:L-lysine amidinotransferase (amtA, K28797)

History:
  EC 2.1.4.3 created 2019

References:
  Hernandez-Guzman G and Alvarez-Morales A. Isolation and characterization of the gene coding for the amidinotransferase involved in the biosynthesis of phaseolotoxin in Pseudomonas syringae pv. phaseolicola. Mol Plant Microbe Interact 14:545-54 (2001) PMID:11310742
  Li M et al. Characterization of AmtA, an amidinotransferase involved in the biosynthesis of phaseolotoxins. FEBS Open Bio 6:603-9 (2016) PMID:27419063
